# NGFR-PDE4C complex

Organism: Homo sapiens
Source: CORUM
Cell line: human skin fibroblasts
Purification: coimmunoprecipitation; western blot
Reference: PMID 26806620

All PDE4 isoforms co-immunoprecipitate with CD271/NGFR in myofibroblasts hereby enhancing cAMP degradation. The CD271-dependent down-regulation of cAMP results in a decrease in extracellular proteolytic activity. The PDE4/CD271 complex may be important in modulating fibroblast functions (PMID: 26806620).

Subunits (2):
- NGFR (nerve growth factor receptor): Tumor necrosis factor receptor superfamily member 16
- PDE4C (phosphodiesterase 4C): 3',5'-cyclic-AMP phosphodiesterase 4C

Synonyms: CD271-PDE4C complex
Functions: regulation of cAMP-mediated signaling
Disease: PDE4 play an important role in psoriasis (PMID: 26806620).
Drugs: Apremilast inhibits apoptosis induced by beta-amyloid, a CD271 ligand, in myofibroblasts (PMID: 26806620). Amlexanox, an anti-inflammatory drug and non-selective PDE4 inhibitor, alleviates oxidative stress and preserves microtubule integrity following seizures (PMID: 38631990).
